EC 3.2.1.24: alpha-mannosidase (BRENDA) (part 3 of 7)
Reaction: 2-O-alpha-D-mannopyranosyl-D-mannopyranose + H2O = 2 alpha-D-mannopyranose

Protein in Canavalia ensiformis: studied in [Gunnarsson 1989, Niyogi 1988, Shepherd 1976, Snaith 1975, Li 1966, Popowycz 2001, Nishio 2004, Boone 2009]; jack bean, stimulates proliferation of B-lymphocytes from mice [Einhoff 1988]; Jack bean [Fiaux 2005]
Natural substrates and products in Canavalia ensiformis: mannopyranosyl-oligosaccharides + H2O <=> alpha-D-mannopyranose + ? (reverse action on alpha-D-mannopyranose, 85%, w/w, yields 0.93 M disaccharide with 4 different isomers, 0.61 M trisaccharide, 0.25 M tetrasaccharide and higher oligosaccharides, retention of anomeric configuration) [Gunnarsson 1989]; glycopeptide + H2O -> alpha-D-mannopyranose + ? (from ovalbumin) [Shepherd 1976, Li 1966]; glycoprotein + H2O -> alpha-D-mannopyranose + ? (ovomucoid, orosomucoid, ovalbumin) [Li 1966]
Substrates and products in Canavalia ensiformis: p-nitrophenyl-alpha-D-mannopyranoside + H2O -> p-nitrophenol + alpha-D-mannopyranose [Gunnarsson 1989, Einhoff 1988, Niyogi 1988, Shepherd 1976, Snaith 1975, Li 1966]; pyridylamino-glycopeptide + H2O -> alpha-D-mannopyranose + ? (from ovalbumin) [Gunnarsson 1989]; p-nitrophenyl alpha-D-rhamnopyranoside + ethyl 1-thio-alpha-D-rhamnopyranoside -> p-nitrophenol + ethyl alpha-D-rhamnopyranosyl-(1-2)-1-thio-alpha-D-rhamnopyranoside [Nishio 2004]; 4-nitrophenyl alpha-D-mannopyranoside + H2O -> 4-nitrophenol + D-mannose [Boone 2009]
Metals and ions in Canavalia ensiformis: Zn2+ (nearly 80% stimulation at 1 mM) [Niyogi 1988]; Zn2+ (contains 2 mol Zn/mol enzyme) [Snaith 1975]
Inhibitors (-) in Canavalia ensiformis: alpha-D-mannopyranose (competitive inhibition, Ki: 22 mM) [Einhoff 1988]; Cu2+ (slight inhibition at 0.1 mM) [Niyogi 1988]; Mn2+ (slight inhibition at 1 mM) [Niyogi 1988]; D-glucuronic acid (slight inhibition at 10 mM) [Shepherd 1976]; Cu2+ (nearly complete inhibition at 0.005 mM) [Snaith 1975]; EDTA (addition of Zn2+ restores inhibitory effect; strong inhibition at 1 mM) [Snaith 1975]; (2R,3R,4S)-2-(aminomethyl)pyrrolidine-3,4-diol (1 mM, 81% inhibition, competitive) [Popowycz 2001]; (2R,3R,4S)-2-([[(1R)-1-hydroxyethyl]amino]methyl)pyrrolidine-3,4-diol (1 mM, 75% inhibition, competitive) [Popowycz 2001]; (2R,3R,4S)-2-([[(1S)-1-hydroxyethyl]amino]methyl)pyrrolidine-3,4-diol (1 mM, 66% inhibition, competitive) [Popowycz 2001]; (2R,3R,4S)-2-hydroxymethyl-pyrrolidine-3,4-diol (1 mM, 54% inhibition) [Popowycz 2001]; (2R,3R,4S)-2-phenylaminomethyl-pyrrolidine-3,4-diol (1 mM, 92% inhibition, competitive) [Popowycz 2001]; (2R,3R,4S)-2-[(1-phenyl-ethylamino)-methyl]-pyrrolidine-3,4-diol (1 mM, 66% inhibition, competitive) [Popowycz 2001]; (2R,3R,4S)-2-[(cyclopentylamino)methyl]pyrrolidine-3,4-diol (1 mM, 60% inhibition) [Popowycz 2001]; (2R,3R,4S)-2-[2-(phenylamino)ethyl]pyrrolidine-3,4-diol (1 mM, 33% inhibition) [Popowycz 2001]; (2R,3R,4S)-2-[[(1-benzyl-piperidin-4-ylmethyl)-amino]-methyl]-pyrrolidine-3,4-diol (1 mM, 55% inhibition) [Popowycz 2001]; (2R,3R,4S)-2-[[(2H-Imidazol-1-ylmethyl)-amino]-methyl]-pyrrolidine-3,4-diol (1 mM, 55% inhibition) [Popowycz 2001]; (2R,3R,4S)-2-[[(furan-2-ylmethyl)-amino]-methyl]-pyrrolidine-3,4-diol (1 mM, 49% inhibition) [Popowycz 2001]; (2R,3R,4S)-2-[[(thiophen-2-ylmethyl)-amino]-methyl]-pyrrolidine-3,4-diol (1 mM, 89% inhibition, competitive) [Popowycz 2001]; (3S,4R)-pyrrolidine-3,4-diol (1 mM, 70% inhibition) [Popowycz 2001]; 2-(2,2-dihydroxy-ethyl)-pyrrolidine-3,4-diol (1 mM, 81% inhibition, mixed type) [Popowycz 2001]; no inhibition by (2R,3R,4S)-2-[(2-hydroxy-1-methyl-2,2-diphenyl-ethylamino)-methyl]-pyrrolidine-3,4-diol, and (2R,3R,4S)-2-(1,2-dihydroxy-ethyl)-pyrrolidine-3,4-diol [Popowycz 2001]; (1S,2R,3R,8R,8aR)-3-[(arylmethoxy)methyl]octahydroindolizine-1,2,8-triol [Fiaux 2005]; (2R,3R,4S)-2-([(1R)-2,3-dihydro-1H-inden-1-ylamino]methyl)pyrrolidine-3,4-diol (IC50 is 0.017 mM) [Fiaux 2005]; (2R,3R,4S)-2-[(benzylamino)methyl]pyrrolidine-3,4-diol (IC50 is 0.06 mM) [Fiaux 2005]; (2R,3R,4S)-2-[([(1R)-2-benzyloxy-1-phenylethyl]amino)methyl]pyrrolidine-3,4-diol (92% inhibition at 1 mM, IC50 is 0.058 mM) [Fiaux 2005]
Inhibitors (-) in Canavalia ensiformis: (2R,3R,4S)-2-[([(1R)-2-hydroxy-1-phenylethyl]amino)methyl]pyrrolidine-3,4-diol (complete and selective inhibition at 1 mM, IC50 is 700 nM) [Fiaux 2005]; (2R,3R,4S)-2-[([(1R)-2-methoxy-1-phenylethyl]amino)methyl]pyrrolidine-3,4-diol (77% inhibition at 1 mM) [Fiaux 2005]; (2R,3R,4S)-2-[([(1R,2S)-2-hydroxy-1,2-diphenylethyl]amino)methyl]pyrrolidine-3,4-diol (88% inhibition at 1 mM, IC50 is 0.11 mM) [Fiaux 2005]; (2R,3R,4S)-2-[([(1S)-2-hydroxy-1-phenylethyl]amino)methyl]pyrrolidine-3,4-diol (92% inhibition at 1 mM, IC50 is 0.1 mM) [Fiaux 2005]; (2R,3R,4S)-2-[([(1S,2R)-2-hydroxy-1,2-diphenylethyl]amino)methyl]pyrrolidine-3,4-diol (84% inhibition at 1 mM, IC50 is 0.128 mM) [Fiaux 2005]; (2R,3R,4S,5R)-2-[(benzylamino)methyl]-5-(hydroxymethyl)pyrrolidine-3,4-diol (IC50 is 0.0062 mM) [Fiaux 2005]; (2R,3S,4R,5R)-2-(hydroxymethyl)-5-[([(1R)-2-hydroxy-1,2-diphenylethyl]amino)methyl]pyrrolidine-3,4-diol (98% inhibition at 1 mM, IC50 is 0.0042 mM) [Fiaux 2005]; (2S)-2-[([(2R,3S,4S)-3,4-dihydroxypyrrolidin-2-yl]methyl)amino]-2-phenylethyl 2-fluorobenzoate (83% inhibition at 1 mM, IC50 is 0.063 mM) [Fiaux 2005]; (2S)-2-[([(2R,3S,4S)-3,4-dihydroxypyrrolidin-2-yl]methyl)amino]-2-phenylethyl 3-bromobenzoate (79% inhibition at 1 mM) [Fiaux 2005]; (2S)-2-[([(2R,3S,4S)-3,4-dihydroxypyrrolidin-2-yl]methyl)amino]-2-phenylethyl 4-bromobenzoate (92% inhibition at 1 mM) [Fiaux 2005]; (2S)-2-[([(2R,3S,4S)-3,4-dihydroxypyrrolidin-2-yl]methyl)amino]-2-phenylethyl 4-fluorobenzoate (92% inhibition at 1 mM, IC50 is 0.060 mM) [Fiaux 2005]; 3-bromo-N-[(2S)-2-[([(2R,3S,4R)-3,4-dihydroxypyrrolidin-2-yl]methyl)amino]-2-phenylethyl]benzamide (95% inhibition at 1 mM, IC50 is 0.089 mM) [Fiaux 2005]; swainsonine (IC50 is 400 nM) [Fiaux 2005]; not inhibitory: 1,5-D-mannoseptanosyl di- and trisaccharide ring-size isomers [Boone 2009]
Ki in Canavalia ensiformis: 0.0074 mM for (2R,3R,4S)-2-[[(2H-Imidazol-1-ylmethyl)-amino]-methyl]-pyrrolidine-3,4-diol (35°C) [Popowycz 2001]; 0.026 mM for (2R,3R,4S)-2-[[(thiophen-2-ylmethyl)-amino]-methyl]-pyrrolidine-3,4-diol (35°C) [Popowycz 2001]; 0.053 mM for (2R,3R,4S)-2-(aminomethyl)pyrrolidine-3,4-diol (35°C) [Popowycz 2001]; 0.059 mM for (2R,3R,4S)-2-([[(1R)-1-hydroxyethyl]amino]methyl)pyrrolidine-3,4-diol (35°C) [Popowycz 2001]; 0.06 mM for (2R,3R,4S)-2-phenylaminomethyl-pyrrolidine-3,4-diol (35°C) [Popowycz 2001]; 0.08 mM for 2-(2,2-dihydroxy-ethyl)-pyrrolidine-3,4-diol (35°C) [Popowycz 2001]; 0.12 mM for (2R,3R,4S)-2-([[(1S)-1-hydroxyethyl]amino]methyl)pyrrolidine-3,4-diol (35°C) [Popowycz 2001]; 0.17 mM for (2R,3R,4S)-2-[(1-phenyl-ethylamino)-methyl]-pyrrolidine-3,4-diol (35°C) [Popowycz 2001]; 0.000135 mM for (2R,3R,4S)-2-[([(1R)-2-hydroxy-1-phenylethyl]amino)methyl]pyrrolidine-3,4-diol (37°C) [Fiaux 2005]; 0.0012 mM for (2R,3R,4S,5R)-2-[(benzylamino)methyl]-5-(hydroxymethyl)pyrrolidine-3,4-diol (37°C) [Fiaux 2005]; 0.00135 mM for (2R,3S,4R,5R)-2-(hydroxymethyl)-5-[([(1R)-2-hydroxy-1,2-diphenylethyl]amino)methyl]pyrrolidine-3,4-diol (37°C) [Fiaux 2005]; 0.0023 mM for (2R,3R,4S)-2-([(1R)-2,3-dihydro-1H-inden-1-ylamino]methyl)pyrrolidine-3,4-diol (37°C) [Fiaux 2005]; 0.0074 mM for (2R,3R,4S)-2-[(benzylamino)methyl]pyrrolidine-3,4-diol (37°C) [Fiaux 2005]; 0.016 mM for (2R,3R,4S)-2-[([(1R)-2-benzyloxy-1-phenylethyl]amino)methyl]pyrrolidine-3,4-diol (37°C) [Fiaux 2005]; 0.019 mM for (2S)-2-[([(2R,3S,4S)-3,4-dihydroxypyrrolidin-2-yl]methyl)amino]-2-phenylethyl 4-fluorobenzoate (37°C) [Fiaux 2005]; 0.024 mM for (2S)-2-[([(2R,3S,4S)-3,4-dihydroxypyrrolidin-2-yl]methyl)amino]-2-phenylethyl 2-fluorobenzoate (37°C) [Fiaux 2005]
IC50 in Canavalia ensiformis: 0.0004 mM for swainsonine (IC50 is 400 nM) [Fiaux 2005]; 0.0007 mM for (2R,3R,4S)-2-[([(1R)-2-hydroxy-1-phenylethyl]amino)methyl]pyrrolidine-3,4-diol (complete and selective inhibition at 1 mM, IC50 is 700 nM) [Fiaux 2005]; 0.0042 mM for (2R,3S,4R,5R)-2-(hydroxymethyl)-5-[([(1R)-2-hydroxy-1,2-diphenylethyl]amino)methyl]pyrrolidine-3,4-diol (98% inhibition at 1 mM, IC50 is 0.0042 mM) [Fiaux 2005]; 0.0062 mM for (2R,3R,4S,5R)-2-[(benzylamino)methyl]-5-(hydroxymethyl)pyrrolidine-3,4-diol (IC50 is 0.0062 mM) [Fiaux 2005]; 0.017 mM for (2R,3R,4S)-2-([(1R)-2,3-dihydro-1H-inden-1-ylamino]methyl)pyrrolidine-3,4-diol (IC50 is 0.017 mM) [Fiaux 2005]; 0.058 mM for (2R,3R,4S)-2-[([(1R)-2-benzyloxy-1-phenylethyl]amino)methyl]pyrrolidine-3,4-diol (92% inhibition at 1 mM, IC50 is 0.058 mM) [Fiaux 2005]; 0.06 mM for (2S)-2-[([(2R,3S,4S)-3,4-dihydroxypyrrolidin-2-yl]methyl)amino]-2-phenylethyl 4-fluorobenzoate (92% inhibition at 1 mM, IC50 is 0.060 mM) [Fiaux 2005]; 0.06 mM for (2R,3R,4S)-2-[(benzylamino)methyl]pyrrolidine-3,4-diol (IC50 is 0.06 mM) [Fiaux 2005]; 0.063 mM for (2S)-2-[([(2R,3S,4S)-3,4-dihydroxypyrrolidin-2-yl]methyl)amino]-2-phenylethyl 2-fluorobenzoate (83% inhibition at 1 mM, IC50 is 0.063 mM) [Fiaux 2005]; 0.089 mM for 3-bromo-N-[(2S)-2-[([(2R,3S,4R)-3,4-dihydroxypyrrolidin-2-yl]methyl)amino]-2-phenylethyl]benzamide (95% inhibition at 1 mM, IC50 is 0.089 mM) [Fiaux 2005]; 0.1 mM for (2R,3R,4S)-2-[([(1S)-2-hydroxy-1-phenylethyl]amino)methyl]pyrrolidine-3,4-diol (92% inhibition at 1 mM, IC50 is 0.1 mM) [Fiaux 2005]; 0.11 mM for (2R,3R,4S)-2-[([(1R,2S)-2-hydroxy-1,2-diphenylethyl]amino)methyl]pyrrolidine-3,4-diol (88% inhibition at 1 mM, IC50 is 0.11 mM) [Fiaux 2005]; 0.128 mM for (2R,3R,4S)-2-[([(1S,2R)-2-hydroxy-1,2-diphenylethyl]amino)methyl]pyrrolidine-3,4-diol (84% inhibition at 1 mM, IC50 is 0.128 mM) [Fiaux 2005]
KM in Canavalia ensiformis: 2 mM for p-nitrophenyl-alpha-D-mannopyranoside (fairly constant between pH 4.5-6.0) [Einhoff 1988]; 6.5 mM for p-nitrophenyl-alpha-D-mannopyranoside (at pH 7.0) [Einhoff 1988]; 10.9 mM for p-nitrophenyl-alpha-D-mannopyranoside (at pH 3.5) [Einhoff 1988]; 3.8 mM for 4-nitrophenyl alpha-D-mannopyranoside [Boone 2009]
kcat in Canavalia ensiformis: 130 s-1 for p-nitrophenyl-alpha-D-mannopyranoside [Einhoff 1988]; 44 s-1 for 4-nitrophenyl alpha-D-mannopyranoside [Boone 2009]
Specific activity in Canavalia ensiformis: 0.01 µmol/min/mg (in leaf and root) [Niyogi 1988]; 0.02 µmol/min/mg (in embryonic axis) [Niyogi 1988]; 0.45 µmol/min/mg (in cotyledon) [Niyogi 1988]; 20 µmol/min/mg [Shepherd 1976]; 45 µmol/min/mg (in the presence of Zn2+) [Snaith 1975]; 35.5 µmol/min/mg [Li 1966]
Source tissue in Canavalia ensiformis: seed [Einhoff 1988, Niyogi 1988, Shepherd 1976, Snaith 1975, Li 1966]; cotyledon [Niyogi 1988]; embryonic axis [Niyogi 1988]; leaf (immunological distinct form from enzyme in seed, root, cotyledon and embryonic axis) [Niyogi 1988]; root [Niyogi 1988]
Post-translational modification in Canavalia ensiformis: glycoprotein (6% carbohydrate content for the 66 kDa subunit, smaller subunit not glycosylated) [Einhoff 1988]; glycoprotein [Shepherd 1976]
Subunits in Canavalia ensiformis: tetramer (alpha2, 2 * 44000, beta2, 2 * 66000, SDS-PAGE) [Einhoff 1988]; tetramer (2 * 66000 + 2 * 44000, SDS-PAGE) [Shepherd 1976]
Molecular weight in Canavalia ensiformis: 44000 Da (alpha2, 2 * 44000, beta2, 2 * 66000, SDS-PAGE) [Einhoff 1988]; 66000 Da (alpha2, 2 * 44000, beta2, 2 * 66000, SDS-PAGE) [Einhoff 1988]; 217000 Da (gel filtration) [Niyogi 1988]; 44000 Da (2 * 66000 + 2 * 44000, SDS-PAGE) [Shepherd 1976]; 66000 Da (2 * 66000 + 2 * 44000, SDS-PAGE) [Shepherd 1976]; 200000 Da (gel filtration, sucrose density gradient centrifugation) [Shepherd 1976]; 230000 Da (gel filtration) [Snaith 1975]
pH optimum in Canavalia ensiformis: 5-5.2 [Einhoff 1988]; 4 [Niyogi 1988]; 4.5 [Shepherd 1976]; 4-5 [Li 1966]
pH range in Canavalia ensiformis: 4.5-6 [Einhoff 1988]
Temperature optimum in Canavalia ensiformis: 37 °C (assay at) [Fiaux 2005]
Thermal stability in Canavalia ensiformis: 75 °C (continual increase of activity up to) [Shepherd 1976]
Stability in Canavalia ensiformis: 25-30% of activity remains in 6 M urea [Shepherd 1976]
Purification in Canavalia ensiformis: to homogeneity, chromatography steps [Einhoff 1988, Shepherd 1976, Snaith 1975, Li 1966]; partial [Niyogi 1988]
Renaturation in Canavalia ensiformis: 66% remaining activity after urea is removed from a Sepharose-immobilized enzyme [Shepherd 1976]
Application in Canavalia ensiformis: analysis (characterization of asparagine-linked oligosaccharides) [Gunnarsson 1989]

Protein in Mus musculus: studied in [Vallee 1999, Schneikert 1994, Tempel 2004, Miyake 2009]; Man2b1 (O09159) (isoforms A and B) [Beccari 1997]; Man2b1 (O09159) [Merkle 1997]
Reaction and mechanism in Mus musculus: 2-O-alpha-D-mannopyranosyl-D-mannopyranose + H2O = 2 alpha-D-mannopyranose (active site structure and catalytic residues, e.g. Asn515 involved in substrate binding, reaction mechanism and processing steps, overview) [Tempel 2004]
Natural substrates and products in Mus musculus: Man8GlcNAc2 + 3 H2O -> Man5GlcNAc2 + 3 alpha-D-mannopyranose [Vallee 1999]; Man9GlcNAc2 + H2O -> Man5GlcNAc2 + Man6GlcNAc2 + Man7GlcNAc2 + Man8GlcNAc2 + alpha-D-mannopyranose (product: major product: Man5GlcNAc2, involved in Asn-linked oligosaccharide maturation) [Vallee 1999]; alpha-D-mannopyranoside + H2O -> alpha-D-mannopyranose + ? [Beccari 1997]; alpha-D-mannosidosis fibroblasts + H2O -> Manbeta(1-4)GlcNAc + ? [Merkle 1997]; Man7GlcNAc + 2 H2O -> Man5GlcNAc + 2 alpha-D-mannopyranose [Schneikert 1994]; Man8GlcNAc + 3 H2O -> Man5GlcNAc + 3 alpha-D-mannopyranose [Schneikert 1994]; Man9GlcNAc + 4 H2O -> Man5GlcNAc + 4 alpha-D-mannopyranose [Schneikert 1994]; Man8GlcNAc2 + 3 H2O -> Man5GlcNAc2 + 3 D-mannose (Golgi alpha-mannosidase in vivo) [Tempel 2004]; Man9GlcNAc2 + H2O -> Man8GlcNAc2 + mannose (endoplasmic reticulum alpha-mannosidase in vivo) [Tempel 2004]; class 1 alpha1,2-mannosidases of glycosylhydrolase family 47 play critical roles in the maturation of Asn-linked glycoproteins in the endoplasmic reticulum and Golgi complex as well as in the recognition and timing of disposal of terminally unfolded proteins by ER-associated degradation, overview [Tempel 2004]
Substrates and products in Mus musculus: 4-methylumbelliferyl-alpha-D-mannopyranoside + H2O -> 4-methylumbelliferone + alpha-D-mannopyranose [Beccari 1997]; 6 pyridylamino-Man9GlcNAc2 + H2O -> pyridylamino-Man8GlcNAc2 + pyridylamino-Man7GlcNAc2 + pyridylamino-Man6GlcNAc2 + pyridylamino-Man5GlcNAc2 + pyridylamino-Man4GlcNAc2 + pyridylamino-Man3GlcNAc2 + 21 alpha-D-mannopyranose (stepwise cleavage to Man2GlcNAc structures) [Merkle 1997]; p-nitrophenyl-alpha-D-mannopyranoside + H2O -> p-nitrophenol + alpha-D-mannopyranose [Merkle 1997]; pyridylamino-Man5GlcNAc + H2O -> pyridylamino-Man4GlcNAc + pyridylamino-Man3-2GlcNAc + alpha-D-mannose (product: lesser degree of pyridylamino-Man3-2GlcNAc, stepwise cleavage to Man2GlcNAc structures) [Merkle 1997]; Man6GlcNAc2 + H2O -> Man5GlcNAc2 + mannose (slow reaction of the Golgi alpha-mannosidase in vitro) [Tempel 2004]; Man8GlcNAc2 + 3 H2O -> Man5GlcNAc2 + 3 D-mannose (slow reaction of the endoplasmic reticulum alpha-mannosidase in vitro) [Tempel 2004]; Man9GlcNAc2 + 3 H2O -> Man6GlcNAc2 + 3 mannose (fast reaction of the Golgi alpha-mannosidase in vitro) [Tempel 2004]; Man9GlcNAc2 + H2O -> Man8GlcNAc2 + mannose (fast reaction of the endoplasmic reticulum alpha-mannosidase in vitro) [Tempel 2004]
Metals and ions in Mus musculus: Ca2+ (requirement for divalent cations with preference for Ca2+) [Schneikert 1994]; Mg2+ (slight activation at 1 mM) [Schneikert 1994]; Ca2+ (is critical in coordination of the enzyme's (alphaalpha)7 barrel structure, located at the base of the barrel) [Tempel 2004]
Inhibitors (-) in Mus musculus: swainsonine (IC50: 0.00015 mM) [Merkle 1997]; 1-deoxymannojirimicin (IC50 = 0.01 mM) [Schneikert 1994]; Co2+ (slight inhibition at 1 mM) [Schneikert 1994]; EDTA (complete inhibition at 0.05 mM) [Schneikert 1994]; Mn2+ (slight inhibition at 1 mM) [Schneikert 1994]; Zn2+ (complete inhibition at 1 mM) [Schneikert 1994]; 1-deoxymannojirimycin (class 1 alpha1,2-mannosidase inhibitor) [Tempel 2004]; kifunensine (class 1 alpha1,2-mannosidase inhibitor) [Tempel 2004]; 1-deoxymannojirimycin (pretreatment with 1-deoxymannojirimycin protectes primary cultured mouse cortical neurons from Amyloid beta1-42 toxicity) [Miyake 2009]
IC50 in Mus musculus: 0.00015 mM for swainsonine (IC50: 0.00015 mM) [Merkle 1997]; 0.01 mM for 1-deoxymannojirimicin (IC50 = 0.01 mM) [Schneikert 1994]
KM in Mus musculus: 12.6 mM for p-nitrophenyl-alpha-D-mannopyranoside [Merkle 1997]
Specific activity in Mus musculus: 1.86 µmol/min/mg [Merkle 1997]
Localisation in Mus musculus: membrane [Vallee 1999]; endoplasmic reticulum (ER alpha-mannosidase I) [Tempel 2004]; Golgi apparatus (Golgi alpha-mannosidase IA) [Tempel 2004]
Source tissue in Mus musculus: brain [Beccari 1997]; epididymis (only isoform B present) [Beccari 1997]; kidney [Beccari 1997]; liver (only isoform B present) [Beccari 1997]; spleen [Beccari 1997]; testis [Beccari 1997]; liver (cDNA library) [Merkle 1997]
Post-translational modification in Mus musculus: glycoprotein (isoforms A and B different in sialic acid content) [Beccari 1997]
Subunits in Mus musculus: monomer (1 * 53000, crystallographic analysis) [Vallee 1999]; structure analysis, the enzyme has an (alphaalpha)7 barrel structure with a coordinating Ca2+ ion, overview [Tempel 2004]
Molecular weight in Mus musculus: 53000 Da (SDS-PAGE) [Vallee 1999]; 270000 Da (isoform B, gel filtration) [Beccari 1997]; 290000 Da (isoform A, gel filtration) [Beccari 1997]; 670000 Da (gel filtration) [Merkle 1997]
pH optimum in Mus musculus: 4.2 (isoforms A and B) [Beccari 1997]; 4.5 [Merkle 1997]; 6.5 [Schneikert 1994]
pH range in Mus musculus: 4.3-6 [Merkle 1997]
Thermal stability in Mus musculus: 60 °C (stable up to 1 h) [Beccari 1997]
Crystal structure in Mus musculus: crystal structure at 2.8 A resolution [Vallee 1999]; 30 mg/ml purified recombinant Golgi alpha-mannosidase IA in 20 mM MES, pH 6.5, 150 mM NaCl, 5 mM CaCl2, and 0.75 M NDSB-201, crystallization of free enzyme by microbatch method using a precipitation solution containing 15-20% PEG 4000 at pH 4.5-6.5, cocrystallization of 1-deoxymannojirimycin bound to the enzyme by hanging drop vapour diffusion method at 37°C, 0.001 ml of a solution containing 200 mM 1-deoxymannojirimycin is mixed with an equal volume of crystallization solution containing 100 mM MES and 100 mM Tris-HCl, pH 6.0, and 25-35% PEG 4000, 2 days at 18°C, X-ray diffraction structure determination and analysis at 1.5 A resolution, structure modelling [Tempel 2004]
Cloning in Mus musculus: expression in Pichia pastoris [Vallee 1999, Merkle 1997]; expression in COS cells [Beccari 1997, Schneikert 1994]; expression of Golgi alpha-mannosidase IA in fusion with the yeast alpha-factor signal sequence in Pichia pastoris strain GS115 [Tempel 2004]
Purification in Mus musculus: recombinant protein, to homogeneity [Vallee 1999, Merkle 1997]; to homogeneity, chromatography steps [Beccari 1997]; recombinant protein, immobilized on IgG Sepharose [Schneikert 1994]; recombinant yeast alpha-factor signal sequence-fusion enzyme from Pichia pastoris strain GS115 by ion exchange and hydrophobic interaction chromatography, eluent is ammonium sulfate, and gel filtration [Tempel 2004]
Application in Mus musculus: medicine (inhibition of N-glycan processing in the endoplasmic reticulum attenuates endoplasmic reticulum stressinduced cell death by increasing high-mannose type oligosaccharides that reduce protein aggregation, such as amyloidogenesis) [Miyake 2009]
Names used in Mus musculus: Golgi mannosidase IA [Vallee 1999]; Golgi mannosidase IB [Schneikert 1994]; alpha-mannosidase I [Tempel 2004]; alpha-mannosidase IA [Tempel 2004]; alpha1,2-mannosidase [Tempel 2004]; the enzyme belongs to the class 1 alpha1,2-mannosidases of glycosylhydrolase family 47 [Tempel 2004]

Protein in Aspergillus oryzae: studied in [Tanimoto 1989, Yamamoto 1982, Tanimoto 1986]
Natural substrates and products in Aspergillus oryzae: 2-O-alpha-D-mannopyranosyl-D-mannopyranose + H2O -> 2 alpha-D-mannopyranose [Yamamoto 1982]; glycopeptide + H2O -> alpha-D-mannopyranose + ? (from ovalbumin) [Yamamoto 1982]; glycopeptide + H2O -> alpha-D-mannopyranose + ? (contains only alpha-1,2-linked mannose residues, highly specific on alpha-1,2-linked mannooligosaccharides) [Yamamoto 1982]; mannan + H2O -> alpha-D-mannose + ? (from yeast; product: only mannose librated) [Yamamoto 1982]; ribonuclease B + H2O -> oligosaccharide + alpha-D-mannopyranose + ? (from bovine pancreas; product: single oligosaccharide component) [Yamamoto 1982]
Substrates and products in Aspergillus oryzae: 2-O-alpha-D-mannopyranosyl-D-mannopyranose + H2O -> alpha-D-mannopyranose + D-mannopyranose [Yamamoto 1982]; 2-O-alpha-D-mannopyranosyl-D-mannose + H2O -> D-mannose [Yamamoto 1982]; baker's yeast mannan + H2O -> ? + D-mannose (releases 9.2% of total mannose) [Yamamoto 1982]; Manalpha(1-2)Manalpha(1-6)(Manalpha(1-2)Manalpha(1-3))Manalpha(1-6)Manalpha(1-2)Manalpha(1-2)Manalpha(1-3)Manbeta(1-4)GlcNAcbeta(1-4)GlcNAc + H2O -> (Man)6(GlcNAc)2 + D-mannose (highly active on alpha(1-2) linked mannooligosaccharides) [Yamamoto 1982]; Manalpha(1-6)(Manalpha(1-3))Manalpha(1-6)(Manalpha(1-2)Manalpha(1-3))Manbeta(1-4)GlcNAcbeta(1-4)GlcNAc + H2O -> (Man)5(GlcNAc)2-Asn + D-mannose (i.e. GPIV) [Yamamoto 1982]; methyl-2,4,6-tri-O-methyl-D-mannopyranoside + H2O -> 2,4,6-tri-O-methyl-D-mannopyranose + methanol [Yamamoto 1982]; no substrate: 3-O-alpha- and 6-O-alpha-D-mannobioses [Yamamoto 1982]; 2-O-alpha-D-mannopyranosyl-D-mannose + H2O -> D-mannose (i.e. alpha-D-Man-(1-2)-D-Man) [Tanimoto 1986]; baker's yeast mannan + H2O -> ? + D-mannose [Tanimoto 1986]
Metals and ions in Aspergillus oryzae: Cd2+ (activation, 1 mM, inhibits at 10 mM) [Yamamoto 1982]; Mg2+ (not) [Yamamoto 1982]
Activators (+) in Aspergillus oryzae: L-cysteine (slight stimulation at 1 or 10 mM) [Yamamoto 1982]; NaN3 (70% stimulation at 10 mM) [Yamamoto 1982]
Inhibitors (-) in Aspergillus oryzae: Ag+ (52% inhibition at 10 mM) [Yamamoto 1982]; Ba2+ (10 mM; 78% inhibition at 10 mM) [Yamamoto 1982]; Cd2+ (10 mM, activation at 1 mM; 54% inhibition at 10 mM, slight stimulation at 1 mM) [Yamamoto 1982]; Co2+ (51% inhibition at 10 mM) [Yamamoto 1982]; Cu2+ (10 mM; 41% inhibition at 10 mM) [Yamamoto 1982]; D-mannono-1,4-lactone (36% inhibition at 10 mM) [Yamamoto 1982]; D-mannono-gamma-lactone [Yamamoto 1982]; EDTA (slight inhibition at 1 mM) [Yamamoto 1982]; Fe2+ (58% inhibition at 10 mM) [Yamamoto 1982]; Fe3+ (43% inhibition at 1 mM) [Yamamoto 1982]; Hg2+ (complete inhibition at 10 mM) [Yamamoto 1982]; iodoacetic acid [Yamamoto 1982]; methyl-alpha-mannoside (not) [Yamamoto 1982]; no inhibition by L-cysteine [Yamamoto 1982]; Na+ (1 mM, weak, not at 10 mM) [Yamamoto 1982]; Zn2+ (55% inhibition at 10 mM) [Yamamoto 1982]
KM in Aspergillus oryzae: 0.57 mM for 2-O-alpha-D-mannopyranosyl-D-mannopyranose [Yamamoto 1982]; 0.57 mM for 2-O-alpha-D-Mannopyranosyl-D-mannose (37°C, pH 5.3) [Yamamoto 1982]
Specific activity in Aspergillus oryzae: 5.5 µmol/min/mg [Tanimoto 1989]; 12 µmol/min/mg [Tanimoto 1986]
Source tissue in Aspergillus oryzae: spore (maximum induction of enzyme synthesis by culturing in media containing yeast mannan and a nitrogen source) [Tanimoto 1989]; commercial preparation (TAKA diastase, crude enzyme preparation) [Yamamoto 1982]; commercial preparation (Taka-diastase, enzyme-product from Sankyo Co.) [Yamamoto 1982, Tanimoto 1986]
Molecular weight in Aspergillus oryzae: 49000 Da (gel filtration) [Yamamoto 1982]
pH optimum in Aspergillus oryzae: 4.9-5.3 [Yamamoto 1982]; 4.9-5.3 (2-O-alpha-D-mannopyranosyl-D-mannose as substrate) [Yamamoto 1982]
pH range in Aspergillus oryzae: 4-5.8 (about half-maximal activity at pH 4 and 5.8, 0.1 M acetate buffer) [Yamamoto 1982]
Temperature optimum in Aspergillus oryzae: 37 °C (assay at) [Yamamoto 1982]
pH stability in Aspergillus oryzae: 4.5-6.5 (completely stable at 75°C for 24 h, slightly less stable in buffers at pH 4.5) [Tanimoto 1989]; 4.5-6 (stable for 6 months at 4°C) [Yamamoto 1982]
Thermal stability in Aspergillus oryzae: 60 °C (stable for 24 h in 0% mannose, stability at 20°C higher in 85% mannose) [Tanimoto 1989]; 50 °C (10% loss of activity after 1 h) [Yamamoto 1982]; 50 °C (1 h, in 0.1 M acetate buffer, pH 5, 10% loss of activity) [Yamamoto 1982]
Storage in Aspergillus oryzae: 4°C, pH 4.5-6, at least 6 months [Yamamoto 1982]
Purification in Aspergillus oryzae: to homogeneity, one step affinity chromatography [Tanimoto 1989]; further purification of TAKA-diastase, to homogeneity [Yamamoto 1982]; affinity chromatography with baker's yeast mannan gel [Tanimoto 1986]

Protein in Candida albicans: two isoforms, enzymes I and II [Vazquez-Reyna 1999]; studied in [Vazquez-Reyna 1993, Mora-Montes 2004]
Natural substrates and products in Candida albicans: Man6 + H2O -> alpha-D-mannose + ? (derived from ovalbumin, alpha-1,2: 1,3: 1,6-linkages, more than 10fold higher specific activity for isoform EII than for EI) [Vazquez-Reyna 1999]; mannan + H2O -> alpha-D-mannose + ? (derived from wild type or mutant strains of Saccharomyces cerevisiae, different specific activities for isoforms EI and EII, depending on the type of alpha-D-linkages of mutant substrates, preference for cleavage of alpha-1,6- and alpha-1,3-linkages) [Vazquez-Reyna 1999]
Substrates and products in Candida albicans: 4-methylumbelliferyl-alpha-D-mannopyranoside + H2O -> 4-methylumbelliferone + alpha-D-mannopyranose [Vazquez-Reyna 1999, Vazquez-Reyna 1993]; p-nitrophenyl-alpha-D-mannopyranoside + H2O -> p-nitrophenol + alpha-D-mannopyranose [Vazquez-Reyna 1999, Vazquez-Reyna 1993]; 4-methylumbelliferyl alpha-D-mannopyranoside + H2O -> 4-methylumbelliferone + alpha-D-mannopyranose [Mora-Montes 2004]; Man9GlcNAc2 + H2O -> Man8GlcNAc2 + mannose (product: Man8GlcNAc B isomer + mannose is produced after 12 h at 37°C. Prolonged incubation results in accumulation after 24 h of Man7GlcNAc2 and probably Man6GlcNAc2) [Mora-Montes 2004]; no hydrolysis of Man6GlcNAc2-ASn, man5-GlcNAc2-ASn, and alpha1,3- and alpha1-6-linked mannobiosides [Mora-Montes 2004]
Metals and ions in Candida albicans: Ca2+ (slight stimulation for enzyme II between 0.5 and 2.5 mM) [Vazquez-Reyna 1999]; Mg2+ (slight stimulation for enzyme II between 0.5 and 2.5 mM) [Vazquez-Reyna 1999]
Activators (+) in Candida albicans: 1-deoxymannojirimycin (hydrolysis of p-nitrophenyl-alpha-D-mannopyranoside, slight stimulation for enzyme I at 0.025 mM, enzyme II not affected) [Vazquez-Reyna 1999]; swainsonine (hydrolysis of p-nitrophenyl-alpha-D-mannopyranoside, slight stimulation for enzyme I at 0.025 mM, enzyme II not affected) [Vazquez-Reyna 1999]
Inhibitors (-) in Candida albicans: 1-deoxymannojirimicin (hydrolysis of 4-methylumbelliferyl-alpha-D-mannnopyranoside, strong inhibition for enzymes I and II at 0.025 mM) [Vazquez-Reyna 1999]; Ca2+ (inhibitory for enzyme I above 5 mM, enzyme II not affected) [Vazquez-Reyna 1999]; Mn2+ (inhibitory for enzyme I above 5 mM, slightly inhibitory for enzyme II) [Vazquez-Reyna 1999]; swainsonine (hydrolysis of 4-umbelliferyl-alpha-D-mannopyranoside, strong inhibition for enzymes I and II at 0.025 mM) [Vazquez-Reyna 1999]; 1-deoxymannojirimicin (67% inhibition at 1 mM when 4-methylumbelliferyl-alpha-D-mannopyranoside is used, 15% inhibition when p-nitrophenyl-alpha-D-mannopyranoside is used as substrates) [Vazquez-Reyna 1993]; Ca2+ (53% inhibition at 0.1 mM) [Vazquez-Reyna 1993]; Cu2+ (complete inhibition at 0.1 mM) [Vazquez-Reyna 1993]; EDTA (37% inhibition at 5 mM) [Vazquez-Reyna 1993]; EGTA (32% inhibition at 5 mM) [Vazquez-Reyna 1993]; Mn2+ (58% inhibition at 0.1 mM) [Vazquez-Reyna 1993]; SDS (85% inhibition at 0.05%, w/v) [Vazquez-Reyna 1993]; swainsonine (83% inhibition at 0.3 mM if 4-methylumbelliferyl-alpha-D-mannopyranoside is used, hydrolysis of p-nitrophenyl-alpha-D-mannopyranoside only slightly diminished at 0.3 mM) [Vazquez-Reyna 1993]
KM in Candida albicans: 1.86 mM for p-nitrophenyl-alpha-D-mannopyranoside (enzyme II) [Vazquez-Reyna 1999]; 2.04 mM for p-nitrophenyl-alpha-D-mannopyranoside (enzyme I) [Vazquez-Reyna 1999]; 0.1 mM for 4-methylumbelliferyl-alpha-D-mannopyranoside [Vazquez-Reyna 1993]; 3.3 mM for p-nitrophenyl-alpha-D-mannopyranoside [Vazquez-Reyna 1993]
Specific activity in Candida albicans: 0.07 µmol/min/mg (enzyme I with 4-methylumbelliferyl-mannopyranoside as substrate) [Vazquez-Reyna 1999]; 0.09 µmol/min/mg (enzyme II with 4-methylumbelliferyl-mannopyranoside as substrate) [Vazquez-Reyna 1999]; 0.11 µmol/min/mg (with p-nitrophenyl-alpha-D-mannopyranoside as substrate) [Vazquez-Reyna 1993]; 2200 µmol/min/mg (with 4-methylumbelliferyl-alpha-D-mannopyranoside as substrate) [Vazquez-Reyna 1993]; 0.0175 µmol/min/mg [Mora-Montes 2004]
Localisation in Candida albicans: cytosol [Vazquez-Reyna 1999, Vazquez-Reyna 1993]; soluble [Mora-Montes 2004]
Source tissue in Candida albicans: cell culture [Vazquez-Reyna 1999, Vazquez-Reyna 1993]
Subunits in Candida albicans: monomer (1 * 54300, SDS-PAGE, enzyme I, 1 * 93300, SDS-PAGE, enzyme II) [Vazquez-Reyna 1999]; monomer (1 * 43000, SDS-PAGE) [Mora-Montes 2004]
Molecular weight in Candida albicans: 54300 Da (enzyme I, SDS-PAGE) [Vazquez-Reyna 1999]; 93300 Da (enzyme II, SDS-PAGE) [Vazquez-Reyna 1999]; 417000 Da (gel filtration) [Vazquez-Reyna 1993]; 43000 Da (1 * 43000, SDS-PAGE) [Mora-Montes 2004]
pH optimum in Candida albicans: 6 (enzymes I and II) [Vazquez-Reyna 1999]; 6 [Vazquez-Reyna 1993, Mora-Montes 2004]
Temperature optimum in Candida albicans: 42 °C (enzymes I and II) [Vazquez-Reyna 1999]; 42 °C [Vazquez-Reyna 1993]
pH stability in Candida albicans: 5.5 (activity lowered by 22%) [Vazquez-Reyna 1993]; 6.8 (activity lowered by 27%) [Vazquez-Reyna 1993]
Thermal stability in Candida albicans: 37 °C (10% loss of activity after 2.5 h) [Vazquez-Reyna 1993]
Purification in Candida albicans: to homogeneity, chromatography steps, isoelectric focusing [Vazquez-Reyna 1999]; partial [Vazquez-Reyna 1993]
Names used in Candida albicans: alpha-mannosidase E-II [Mora-Montes 2004]

References:
[Vazquez-Reyna 1999] Vazquez-Reyna, A.B.; Ponce-Noyola, P.; Calvo-Mendez, C.; Lopez-Romero, E.; Flores-Carreon, A. Purification and biochemical characterization of two soluble alpha-mannosidases I and II from Candida albicans (1999), Glycobiology, 9, 533-537.
[Vallee 1999] Vallee, F.; Lal, A.; Moremen, K.W.; Howell, P.L. Purification, crystallization and preliminary X-ray crystallographic analysis of recombinant murine Golgi mannosidase IA, a class I alpha-mannosidase involved in Asn-linked oligosaccharide maturation (1999), Acta Crystallogr. Sect. D, 55, 571-573.
[Beccari 1997] Beccari, T.; Appolloni, M.G.; Costanzi, E.; Stinchi, S.; Stirling, J.L.; Della Fazia, M.A.; Servillo, G.; Viola, M.P.; Orlacchio, A. Lysosomal alpha-mannosidases of mouse tissues: characteristics of the isoenzymes, and cloning and expression of a full-length cDNA (1997), Biochem. J., 327, 45-49.
[Merkle 1997] Merkle, R.K.; Zhang, Y.; Ruest, P.J.; Lal, A.; Liao, Y.F.; Moremen, K.W. Cloning, expression, purification, and characterization of the murine lysosomal acid alpha-mannosidase (1997), Biochim. Biophys. Acta, 1336, 132-146.
[Schneikert 1994] Schneikert, J.; Herscovics, A. Characterization of a novel mouse recombinant processing alpha-mannosidase (1994), Glycobiology, 4, 445-450.
[Vazquez-Reyna 1993] Vazquez-Reyna, A.B.; Balcazar-Orozco, R.; Flores-Carreon, A. Biosynthesis of glycoproteins in Candida albicans: Biochemical characterization of a soluble alpha-mannosidase (1993), FEMS Microbiol. Lett., 106, 321-326.
[Gunnarsson 1989] Gunnarsson, A.; Svensson, S. Studies of the reversed alpha-mannosidase reaction in high concentrations of mannose (1989), Enzyme Microb. Technol., 11, 347-352.
[Tanimoto 1989] Tanimoto, K.; Katsuragi, T.; Yamaguchi, H. Induction and purification of Aspergillus oryzae 1,2-alpha-mannosidase (1989), Agric. Biol. Chem., 53, 1083-1088.
[Einhoff 1988] Einhoff, W.; Rudiger, H. The alpha-mannosidase from Canavalia ensiformes seeds: chemical and kinetic properties and action on animal lymphocytes (1988), Biol. Chem. Hoppe-Seyler, 369, 165-169.
[Niyogi 1988] Niyogi, K.; Singh, M. An immunological distinct form of alpha-mannosidase in Canavalia ensiformis leaf (1988), Phytochemistry, 27, 2737-2741.
[Yamamoto 1982] Yamamoto, K.; Hitomi, J.; Kobatake, K.; Yamaguchi, H. Purification and characterization of 1,2-alpha-mannosidase of Aspergillus oryzae (1982), J. Biochem., 91, 1971-1979.
[Shepherd 1976] Shepherd, V.; Montgomery, R. alpha-D-Mannosidase. Preparation and properties of free and insolubilized enzyme (1976), Biochim. Biophys. Acta, 429, 884-894.
[Snaith 1975] Snaith, S.M. Characterization of jack-bean alpha-D-mannosidase as a zinc metalloenzyme (1975), Biochem. J., 147, 83-90.
[Li 1966] Li, Y.T. Presence of alpha-D-mannosidic linkage in glycoproteins (1966), J. Biol. Chem., 241, 1010-1012.
[Tanimoto 1986] Tanimoto, K.; Nishimoto, T.; Saitoh, F.; Yamaguchi, H. Improved purification of Aspergillus oryzae 1,2-alpha-mannosidase by using mannan gel affinity chromatography (1986), J. Biochem., 99, 601-604.
[Popowycz 2001] Popowycz, F.; Gerber-Lemaire, S.; Demange, R.; Rodriguez-Garcia, E.; Asenjo, A.T.; Robina, I.; Vogel, P. Derivatives of (2R,3R,4S)-2-aminomethylpyrrolidine-3,4-diol are selective alpha-mannosidase inhibitors (2001), Bioorg. Med. Chem. Lett., 11, 2489-2493.
[Nishio 2004] Nishio, T.; Hoshino, S.; Kondo, A.; Ogawa, M.; Matsuishi, Y.; Kitagawa, M.; Kawachi, R.; Oku, T. alpha-Mannosidase-catalyzed synthesis of a (1->2)-alpha-D-rhamnodisaccharide derivative (2004), Carbohydr. Res., 339, 1389-1393.
[Mora-Montes 2004] Mora-Montes, H.M.; Lopez-Romero, E.; Zinker, S.; Ponce-Noyola, P.; Flores-Carreon, A. Hydrolysis of Man9GlcNAc2 and Man8GlcNAc2 oligosaccharides by a purified alpha-mannosidase from Candida albicans (2004), Glycobiology, 14, 593-598.
[Tempel 2004] Tempel, W.; Karaveg, K.; Liu, Z.J.; Rose, J.; Wang, B.C.; Moremen, K.W. Structure of mouse Golgi alpha-mannosidase IA reveals the molecular basis for substrate specificity among class 1 (family 47 glycosylhydrolase) alpha1,2-mannosidases (2004), J. Biol. Chem., 279, 29774-29786.
[Fiaux 2005] Fiaux, H.; Popowycz, F.; Favre, S.; Schuetz, C.; Vogel, P.; Gerber-Lemaire, S.; Juillerat-Jeanneret, L. Functionalized pyrrolidines inhibit alpha-mannosidase activity and growth of human glioblastoma and melanoma cells (2005), J. Med. Chem., 48, 4237-4246.
[Miyake 2009] Miyake, K.; Nagai, K. Inhibition of alpha-mannosidase attenuates endoplasmic reticulum stress-induced neuronal cell death (2009), Neurotoxicology, 30, 144-150.
[Boone 2009] Boone, M.A.; McDonald, F.E.; Lichter, J.; Lutz, S.; Cao, R.; Hardcastle, K.I. 1,5-Alpha-D-mannoseptanosides, ring-size isomers that are impervious to alpha-mannosidase-catalyzed hydrolysis (2009), Org. Lett., 11, 851-854.